Nutsch2005_phototaxis_noncyc_attractant_light (BioModels MODEL0403988150) (part 3 of 6)

Publication: PMID 17708428

A quantitative model of the switch cycle of an archaeal flagellar motor and its sensory control, Nutsch et al, Biophys. J. 2005 ( 16192281 ) and del Rosario et al, IET Syst. Biol. 2007 ( 17708428 ). This is the non-cyclic model for spontaneous simulations used in creating Figure 5C of del Rosario 2007. The value plotted in the figure is ks*A_43(t)/max(ks*A_43(t)), where ks is a model parameter. In the figure, the asymmetric model with 10% and 50% increase in parameter R_cw are compared with data for spontaneous, repellent and attractant stimuli.
There are 5 SBML models provided:
spontaneous simulations (all light parameters Iuv, Ibl and Ior are zero)
repellent dark (sensor via SRII but with Ibl = 0)
repellent light (sensor via SRII)
attractant dark (sensor via SRI but with Iuv=Ior=0)
attractant light (sensor via SRI)
The 5 SBML files are "symmetric" models since the parameters in the clockwise and counter-clockwise directions are equal. For the asymmetric simulations in Figure 5c, parameter R_cw must be increased 10% and 50%.
We provide the following Matlab code to plot figure 5c using the Systems Biology Toolbox:
---- begining of Matlab code
myodeoptions = odeset('AbsTol', 1e-10, 'RelTol', 1e-8);
dark1 = linspace(0, 2, 1000);
lighton = linspace(2, 2+0.02, 100);
dark2 = linspace(2+0.02, 60, 1000);
%for spontaneous, no need to separate since all dark
tspan = [dark1,lighton(2:end),dark2(2:end)];
sbmodspont = SBmodel('Nutsch2005_phototaxis_noncyc_spont.xml');
sbmodrepdark = SBmodel('Nutsch2005_phototaxis_noncyc_rep_dark.xml');
sbmodreplight = SBmodel('Nutsch2005_phototaxis_noncyc_rep_light.xml');
sbmodattdark = SBmodel('Nutsch2005_phototaxis_noncyc_att_dark.xml');
sbmodattlight = SBmodel('Nutsch2005_phototaxis_noncyc_att_light.xml');
R_cw_nominal = SBparameters(sbmodspont, 'R_cw');
R_cw_10inc = R_cw_nominal + 0.1*R_cw_nominal;
R_cw_50inc = R_cw_nominal + 0.5*R_cw_nominal;
sbmodspont10 = SBparameters(sbmodspont, 'R_cw', R_cw_10inc);
sbmodspont50 = SBparameters(sbmodspont, 'R_cw', R_cw_50inc);
clear sbmodspont
sbmodrepdark10 = SBparameters(sbmodrepdark, 'R_cw', R_cw_10inc);
sbmodreplight10 = SBparameters(sbmodreplight, 'R_cw', R_cw_10inc);
sbmodrepdark50 = SBparameters(sbmodrepdark, 'R_cw', R_cw_50inc);
sbmodreplight50 = SBparameters(sbmodreplight, 'R_cw', R_cw_50inc);
clear sbmodrepdark sbmodreplight
sbmodattdark10 = SBparameters(sbmodattdark, 'R_cw', R_cw_10inc);
sbmodattlight10 = SBparameters(sbmodattlight, 'R_cw', R_cw_10inc);
sbmodattdark50 = SBparameters(sbmodattdark, 'R_cw', R_cw_50inc);
sbmodattlight50 = SBparameters(sbmodattlight, 'R_cw', R_cw_50inc);
clear sbmodattdark sbmodattlight
%Asymmetric Spontaneous Simulations, 10% increase in parameter R_cw
sboutput_spont_Rcw10 = SBsimulate(sbmodspont10, 'ode15s', tspan, [], myodeoptions);
%Asymmetric Spontaneous Simulations, 50% increase in parameter R_cw
sboutput_spont_Rcw50 = SBsimulate(sbmodspont50, 'ode15s', tspan, [], myodeoptions);
%Asymmetric Repellent Simulations, 10% increase in parameter R_cw
sboutput_rep_dark1_Rcw10 = SBsimulate(sbmodrepdark10, 'ode15s', dark1, [], myodeoptions);
initcondafterdark1 = sboutput_rep_dark1_Rcw10.statevalues(end,:);
sboutput_rep_light_Rcw10 = SBsimulate(sbmodreplight10, 'ode15s', lighton, initcondafterdark1, myodeoptions);
initcondafterlight = sboutput_rep_light_Rcw10.statevalues(end,:);
sboutput_rep_dark2_Rcw10 = SBsimulate(sbmodrepdark10, 'ode15s', dark2, initcondafterlight, myodeoptions);
%Asymmetric Repellent Simulations, 50% increase in parmaeter R_cw
sboutput_rep_dark1_Rcw50 = SBsimulate(sbmodrepdark50, 'ode15s', dark1, [], myodeoptions);
initcondafterdark1 = sboutput_rep_dark1_Rcw50.statevalues(end,:);
sboutput_rep_light_Rcw50 = SBsimulate(sbmodreplight50, 'ode15s', lighton, initcondafterdark1, myodeoptions);
initcondafterlight = sboutput_rep_light_Rcw50.statevalues(end,:);
sboutput_rep_dark2_Rcw50 = SBsimulate(sbmodrepdark50, 'ode15s', dark2, initcondafterlight, myodeoptions);
%Asymmetric Attractant Simulations, 10% increase in parameter R_cw
sboutput_att_dark1_Rcw10 = SBsimulate(sbmodattdark10, 'ode15s', dark1, [], myodeoptions);
initcondafterdark1 = sboutput_att_dark1_Rcw10.statevalues(end,:);
sboutput_att_light_Rcw10 = SBsimulate(sbmodattlight10, 'ode15s', lighton, initcondafterdark1, myodeoptions);
initcondafterlight = sboutput_att_light_Rcw10.statevalues(end,:);
sboutput_att_dark2_Rcw10 = SBsimulate(sbmodattdark10, 'ode15s', dark2, initcondafterlight, myodeoptions);
%Asymmetric Attractant Simulations, 50% increase in parameter R_cw
sboutput_att_dark1_Rcw50 = SBsimulate(sbmodattdark50, 'ode15s', dark1, [], myodeoptions);
initcondafterdark1 = sboutput_att_dark1_Rcw50.statevalues(end,:);
sboutput_att_light_Rcw50 = SBsimulate(sbmodattlight50, 'ode15s', lighton, initcondafterdark1, myodeoptions);
initcondafterlight = sboutput_att_light_Rcw50.statevalues(end,:);
sboutput_att_dark2_Rcw50 = SBsimulate(sbmodattdark50, 'ode15s', dark2, initcondafterlight, myodeoptions);
A44cwindex = stateindexSB(sbmodspont10, 'A_cw43');
A44ccwindex = stateindexSB(sbmodspont10, 'A_ccw43');
ks_cw = SBparameters(sbmodspont10, 'ks_cw');
ks_cc = SBparameters(sbmodspont10, 'ks_cc');
yfig5cspontRcw10 = (sboutput_spont_Rcw10.statevalues(:, A44cwindex)*ks_cw + sboutput_spont_Rcw10.statevalues(:, A44ccwindex)*ks_cc) / ...
max(sboutput_spont_Rcw10.statevalues(:, A44cwindex)*ks_cw + sboutput_spont_Rcw10.statevalues(:, A44ccwindex)*ks_cc);
yfig5cspontRcw50 = (sboutput_spont_Rcw50.statevalues(:, A44cwindex)*ks_cw + sboutput_spont_Rcw50.statevalues(:, A44ccwindex)*ks_cc) / ...
max(sboutput_spont_Rcw50.statevalues(:, A44cwindex)*ks_cw + sboutput_spont_Rcw50.statevalues(:, A44ccwindex)*ks_cc);
A44cwindex = stateindexSB(sbmodrepdark10, 'A_cw43');
A44ccwindex = stateindexSB(sbmodrepdark10, 'A_ccw43');
ks_cw = SBparameters(sbmodrepdark10, 'ks_cw');
ks_cc = SBparameters(sbmodrepdark10, 'ks_cc');
tfig5crepRcw10 = [sboutput_rep_dark1_Rcw10.time(:)', sboutput_rep_light_Rcw10.time(:)', sboutput_rep_dark2_Rcw10.time(:)'];
A44cwrepRcw10 = [sboutput_rep_dark1_Rcw10.statevalues(:, A44cwindex);
sboutput_rep_light_Rcw10.statevalues(:, A44cwindex);
sboutput_rep_dark2_Rcw10.statevalues(:, A44cwindex)];
A44ccwrepRcw10 = [sboutput_rep_dark1_Rcw10.statevalues(:, A44ccwindex);
sboutput_rep_light_Rcw10.statevalues(:, A44ccwindex);
sboutput_rep_dark2_Rcw10.statevalues(:, A44ccwindex)];
yfig5crepRcw10 = (A44cwrepRcw10*ks_cw + A44ccwrepRcw10*ks_cc) / ...
max(A44cwrepRcw10*ks_cw + A44ccwrepRcw10*ks_cc);
tfig5crepRcw50 = [sboutput_rep_dark1_Rcw50.time(:)', sboutput_rep_light_Rcw50.time(:)', sboutput_rep_dark2_Rcw50.time(:)'];
A44cwrepRcw50 = [sboutput_rep_dark1_Rcw50.statevalues(:, A44cwindex);
sboutput_rep_light_Rcw50.statevalues(:, A44cwindex);
sboutput_rep_dark2_Rcw50.statevalues(:, A44cwindex)];
A44ccwrepRcw50 = [sboutput_rep_dark1_Rcw50.statevalues(:, A44ccwindex);
sboutput_rep_light_Rcw50.statevalues(:, A44ccwindex);
sboutput_rep_dark2_Rcw50.statevalues(:, A44ccwindex)];
yfig5crepRcw50 = (A44cwrepRcw50*ks_cw + A44ccwrepRcw50*ks_cc) / ...
max(A44cwrepRcw50*ks_cw + A44ccwrepRcw50*ks_cc);
A44cwindex = stateindexSB(sbmodattdark10, 'A_cw43');
A44ccwindex = stateindexSB(sbmodattdark10, 'A_ccw43');
ks_cw = SBparameters(sbmodattdark10, 'ks_cw');
ks_cc = SBparameters(sbmodattdark10, 'ks_cc');
tfig5cattRcw10 = [sboutput_att_dark1_Rcw10.time(:)', sboutput_att_light_Rcw10.time(:)', sboutput_att_dark2_Rcw10.time(:)'];
A44cwattRcw10 = [sboutput_att_dark1_Rcw10.statevalues(:, A44cwindex);
sboutput_att_light_Rcw10.statevalues(:, A44cwindex);
sboutput_att_dark2_Rcw10.statevalues(:, A44cwindex)];
A44ccwattRcw10 = [sboutput_att_dark1_Rcw10.statevalues(:, A44ccwindex);
sboutput_att_light_Rcw10.statevalues(:, A44ccwindex);
sboutput_att_dark2_Rcw10.statevalues(:, A44ccwindex)];
yfig5cattRcw10 = (A44cwattRcw10*ks_cw + A44ccwattRcw10*ks_cc) / ...
max(A44cwattRcw10*ks_cw + A44ccwattRcw10*ks_cc);
tfig5cattRcw50 = [sboutput_att_dark1_Rcw50.time(:)', sboutput_att_light_Rcw50.time(:)', sboutput_att_dark2_Rcw50.time(:)'];
A44cwattRcw50 = [sboutput_att_dark1_Rcw50.statevalues(:, A44cwindex);
sboutput_att_light_Rcw50.statevalues(:, A44cwindex);
sboutput_att_dark2_Rcw50.statevalues(:, A44cwindex)];
A44ccwattRcw50 = [sboutput_att_dark1_Rcw50.statevalues(:, A44ccwindex);
sboutput_att_light_Rcw50.statevalues(:, A44ccwindex);
sboutput_att_dark2_Rcw50.statevalues(:, A44ccwindex)];
yfig5cattRcw50 = (A44cwattRcw50*ks_cw + A44ccwattRcw50*ks_cc) / ...
max(A44cwattRcw50*ks_cw + A44ccwattRcw50*ks_cc);
figure
plot(tfig5crepRcw10, yfig5crepRcw10, 'y', 'linewidth', 2)
hold on
plot(tfig5crepRcw50, yfig5crepRcw50, 'k')
legend('R_{cw} increased 10%', 'R_{cw} increased 50%')
plot(sboutput_spont_Rcw10.time, yfig5cspontRcw10, 'y', 'linewidth', 2)
plot(sboutput_spont_Rcw50.time, yfig5cspontRcw50, 'k')
plot(tfig5cattRcw10, yfig5cattRcw10, 'y', 'linewidth', 2)
plot(tfig5cattRcw50, yfig5cattRcw50, 'k')
grid on
myaxis = axis; axis([0 60 0 1.2])
text(1, 1.1, 'repellent'); text(10, 1.1, 'spontaneous'); text(25, 1.1, 'attractant')
xlabel('time, s'); y

248. R_ccw35toC_ccw35: R_ccw35 => C_ccw35
   rate = R_ccw35 * k10_cc * exp((-35) * R_cc)
   with k10_cc = 810000, R_cc = 0.6
249. R_cw36toC_cw36: R_cw36 => C_cw36
   rate = R_cw36 * k10_cw * exp((-36) * R_cw)
   with k10_cw = 810000, R_cw = 0.6
250. R_ccw36toC_ccw36: R_ccw36 => C_ccw36
   rate = R_ccw36 * k10_cc * exp((-36) * R_cc)
   with k10_cc = 810000, R_cc = 0.6
251. R_cw37toC_cw37: R_cw37 => C_cw37
   rate = R_cw37 * k10_cw * exp((-37) * R_cw)
   with k10_cw = 810000, R_cw = 0.6
252. R_ccw37toC_ccw37: R_ccw37 => C_ccw37
   rate = R_ccw37 * k10_cc * exp((-37) * R_cc)
   with k10_cc = 810000, R_cc = 0.6
253. R_cw38toC_cw38: R_cw38 => C_cw38
   rate = R_cw38 * k10_cw * exp((-38) * R_cw)
   with k10_cw = 810000, R_cw = 0.6
254. R_ccw38toC_ccw38: R_ccw38 => C_ccw38
   rate = R_ccw38 * k10_cc * exp((-38) * R_cc)
   with k10_cc = 810000, R_cc = 0.6
255. R_cw39toC_cw39: R_cw39 => C_cw39
   rate = R_cw39 * k10_cw * exp((-39) * R_cw)
   with k10_cw = 810000, R_cw = 0.6
256. R_ccw39toC_ccw39: R_ccw39 => C_ccw39
   rate = R_ccw39 * k10_cc * exp((-39) * R_cc)
   with k10_cc = 810000, R_cc = 0.6
257. R_cw40toC_cw40: R_cw40 => C_cw40
   rate = R_cw40 * k10_cw * exp((-40) * R_cw)
   with k10_cw = 810000, R_cw = 0.6
258. R_ccw40toC_ccw40: R_ccw40 => C_ccw40
   rate = R_ccw40 * k10_cc * exp((-40) * R_cc)
   with k10_cc = 810000, R_cc = 0.6
259. R_cw41toC_cw41: R_cw41 => C_cw41
   rate = R_cw41 * k10_cw * exp((-41) * R_cw)
   with k10_cw = 810000, R_cw = 0.6
260. R_ccw41toC_ccw41: R_ccw41 => C_ccw41
   rate = R_ccw41 * k10_cc * exp((-41) * R_cc)
   with k10_cc = 810000, R_cc = 0.6
261. R_cw42toC_cw42: R_cw42 => C_cw42
   rate = R_cw42 * k10_cw * exp((-42) * R_cw)
   with k10_cw = 810000, R_cw = 0.6
262. R_ccw42toC_ccw42: R_ccw42 => C_ccw42
   rate = R_ccw42 * k10_cc * exp((-42) * R_cc)
   with k10_cc = 810000, R_cc = 0.6
263. R_cw43toC_cw43: R_cw43 => C_cw43
   rate = R_cw43 * k10_cw * exp((-43) * R_cw)
   with k10_cw = 810000, R_cw = 0.6
264. R_ccw43toC_ccw43: R_ccw43 => C_ccw43
   rate = R_ccw43 * k10_cc * exp((-43) * R_cc)
   with k10_cc = 810000, R_cc = 0.6
265. R_cw44toC_cw44: R_cw44 => C_cw44
   rate = R_cw44 * k10_cw * exp((-44) * R_cw)
   with k10_cw = 810000, R_cw = 0.6
266. R_ccw44toC_ccw44: R_ccw44 => C_ccw44
   rate = R_ccw44 * k10_cc * exp((-44) * R_cc)
   with k10_cc = 810000, R_cc = 0.6
267. C_cw0ass: C_cw0 => C_cw1
   modifier: CheYP_cw (raises the rate)
   rate = CheYP_cw * C_cw0 * (44 - 0) * kassC_cw
   with kassC_cw = 0.1177
268. C_ccw0ass: C_ccw0 => C_ccw1
   modifier: CheYP_ccw (raises the rate)
   rate = CheYP_ccw * C_ccw0 * (44 - 0) * kassC_cc
   with kassC_cc = 0.1177
269. C_cw1ass: C_cw1 => C_cw2
   modifier: CheYP_cw (raises the rate)
   rate = CheYP_cw * C_cw1 * (44 - 1) * kassC_cw
   with kassC_cw = 0.1177
270. C_ccw1ass: C_ccw1 => C_ccw2
   modifier: CheYP_ccw (raises the rate)
   rate = CheYP_ccw * C_ccw1 * (44 - 1) * kassC_cc
   with kassC_cc = 0.1177
271. C_cw2ass: C_cw2 => C_cw3
   modifier: CheYP_cw (raises the rate)
   rate = CheYP_cw * C_cw2 * (44 - 2) * kassC_cw
   with kassC_cw = 0.1177
272. C_ccw2ass: C_ccw2 => C_ccw3
   modifier: CheYP_ccw (raises the rate)
   rate = CheYP_ccw * C_ccw2 * (44 - 2) * kassC_cc
   with kassC_cc = 0.1177
273. C_cw3ass: C_cw3 => C_cw4
   modifier: CheYP_cw (raises the rate)
   rate = CheYP_cw * C_cw3 * (44 - 3) * kassC_cw
   with kassC_cw = 0.1177
274. C_ccw3ass: C_ccw3 => C_ccw4
   modifier: CheYP_ccw (raises the rate)
   rate = CheYP_ccw * C_ccw3 * (44 - 3) * kassC_cc
   with kassC_cc = 0.1177
275. C_cw4ass: C_cw4 => C_cw5
   modifier: CheYP_cw (raises the rate)
   rate = CheYP_cw * C_cw4 * (44 - 4) * kassC_cw
   with kassC_cw = 0.1177
276. C_ccw4ass: C_ccw4 => C_ccw5
   modifier: CheYP_ccw (raises the rate)
   rate = CheYP_ccw * C_ccw4 * (44 - 4) * kassC_cc
   with kassC_cc = 0.1177
277. C_cw5ass: C_cw5 => C_cw6
   modifier: CheYP_cw (raises the rate)
   rate = CheYP_cw * C_cw5 * (44 - 5) * kassC_cw
   with kassC_cw = 0.1177
278. C_ccw5ass: C_ccw5 => C_ccw6
   modifier: CheYP_ccw (raises the rate)
   rate = CheYP_ccw * C_ccw5 * (44 - 5) * kassC_cc
   with kassC_cc = 0.1177
279. C_cw6ass: C_cw6 => C_cw7
   modifier: CheYP_cw (raises the rate)
   rate = CheYP_cw * C_cw6 * (44 - 6) * kassC_cw
   with kassC_cw = 0.1177
280. C_ccw6ass: C_ccw6 => C_ccw7
   modifier: CheYP_ccw (raises the rate)
   rate = CheYP_ccw * C_ccw6 * (44 - 6) * kassC_cc
   with kassC_cc = 0.1177
281. C_cw7ass: C_cw7 => C_cw8
   modifier: CheYP_cw (raises the rate)
   rate = CheYP_cw * C_cw7 * (44 - 7) * kassC_cw
   with kassC_cw = 0.1177
282. C_ccw7ass: C_ccw7 => C_ccw8
   modifier: CheYP_ccw (raises the rate)
   rate = CheYP_ccw * C_ccw7 * (44 - 7) * kassC_cc
   with kassC_cc = 0.1177
283. C_cw8ass: C_cw8 => C_cw9
   modifier: CheYP_cw (raises the rate)
   rate = CheYP_cw * C_cw8 * (44 - 8) * kassC_cw
   with kassC_cw = 0.1177
284. C_ccw8ass: C_ccw8 => C_ccw9
   modifier: CheYP_ccw (raises the rate)
   rate = CheYP_ccw * C_ccw8 * (44 - 8) * kassC_cc
   with kassC_cc = 0.1177
285. C_cw9ass: C_cw9 => C_cw10
   modifier: CheYP_cw (raises the rate)
   rate = CheYP_cw * C_cw9 * (44 - 9) * kassC_cw
   with kassC_cw = 0.1177
286. C_ccw9ass: C_ccw9 => C_ccw10
   modifier: CheYP_ccw (raises the rate)
   rate = CheYP_ccw * C_ccw9 * (44 - 9) * kassC_cc
   with kassC_cc = 0.1177
287. C_cw10ass: C_cw10 => C_cw11
   modifier: CheYP_cw (raises the rate)
   rate = CheYP_cw * C_cw10 * (44 - 10) * kassC_cw
   with kassC_cw = 0.1177
288. C_ccw10ass: C_ccw10 => C_ccw11
   modifier: CheYP_ccw (raises the rate)
   rate = CheYP_ccw * C_ccw10 * (44 - 10) * kassC_cc
   with kassC_cc = 0.1177
289. C_cw11ass: C_cw11 => C_cw12
   modifier: CheYP_cw (raises the rate)
   rate = CheYP_cw * C_cw11 * (44 - 11) * kassC_cw
   with kassC_cw = 0.1177
290. C_ccw11ass: C_ccw11 => C_ccw12
   modifier: CheYP_ccw (raises the rate)
   rate = CheYP_ccw * C_ccw11 * (44 - 11) * kassC_cc
   with kassC_cc = 0.1177
291. C_cw12ass: C_cw12 => C_cw13
   modifier: CheYP_cw (raises the rate)
   rate = CheYP_cw * C_cw12 * (44 - 12) * kassC_cw
   with kassC_cw = 0.1177
292. C_ccw12ass: C_ccw12 => C_ccw13
   modifier: CheYP_ccw (raises the rate)
   rate = CheYP_ccw * C_ccw12 * (44 - 12) * kassC_cc
   with kassC_cc = 0.1177
293. C_cw13ass: C_cw13 => C_cw14
   modifier: CheYP_cw (raises the rate)
   rate = CheYP_cw * C_cw13 * (44 - 13) * kassC_cw
   with kassC_cw = 0.1177
294. C_ccw13ass: C_ccw13 => C_ccw14
   modifier: CheYP_ccw (raises the rate)
   rate = CheYP_ccw * C_ccw13 * (44 - 13) * kassC_cc
   with kassC_cc = 0.1177
295. C_cw14ass: C_cw14 => C_cw15
   modifier: CheYP_cw (raises the rate)
   rate = CheYP_cw * C_cw14 * (44 - 14) * kassC_cw
   with kassC_cw = 0.1177
296. C_ccw14ass: C_ccw14 => C_ccw15
   modifier: CheYP_ccw (raises the rate)
   rate = CheYP_ccw * C_ccw14 * (44 - 14) * kassC_cc
   with kassC_cc = 0.1177
297. C_cw15ass: C_cw15 => C_cw16
   modifier: CheYP_cw (raises the rate)
   rate = CheYP_cw * C_cw15 * (44 - 15) * kassC_cw
   with kassC_cw = 0.1177
298. C_ccw15ass: C_ccw15 => C_ccw16
   modifier: CheYP_ccw (raises the rate)
   rate = CheYP_ccw * C_ccw15 * (44 - 15) * kassC_cc
   with kassC_cc = 0.1177
299. C_cw16ass: C_cw16 => C_cw17
   modifier: CheYP_cw (raises the rate)
   rate = CheYP_cw * C_cw16 * (44 - 16) * kassC_cw
   with kassC_cw = 0.1177
300. C_ccw16ass: C_ccw16 => C_ccw17
   modifier: CheYP_ccw (raises the rate)
   rate = CheYP_ccw * C_ccw16 * (44 - 16) * kassC_cc
   with kassC_cc = 0.1177
301. C_cw17ass: C_cw17 => C_cw18
   modifier: CheYP_cw (raises the rate)
   rate = CheYP_cw * C_cw17 * (44 - 17) * kassC_cw
   with kassC_cw = 0.1177
302. C_ccw17ass: C_ccw17 => C_ccw18
   modifier: CheYP_ccw (raises the rate)
   rate = CheYP_ccw * C_ccw17 * (44 - 17) * kassC_cc
   with kassC_cc = 0.1177
303. C_cw18ass: C_cw18 => C_cw19
   modifier: CheYP_cw (raises the rate)
   rate = CheYP_cw * C_cw18 * (44 - 18) * kassC_cw
   with kassC_cw = 0.1177
304. C_ccw18ass: C_ccw18 => C_ccw19
   modifier: CheYP_ccw (raises the rate)
   rate = CheYP_ccw * C_ccw18 * (44 - 18) * kassC_cc
   with kassC_cc = 0.1177
305. C_cw19ass: C_cw19 => C_cw20
   modifier: CheYP_cw (raises the rate)
   rate = CheYP_cw * C_cw19 * (44 - 19) * kassC_cw
   with kassC_cw = 0.1177
306. C_ccw19ass: C_ccw19 => C_ccw20
   modifier: CheYP_ccw (raises the rate)
   rate = CheYP_ccw * C_ccw19 * (44 - 19) * kassC_cc
   with kassC_cc = 0.1177
307. C_cw20ass: C_cw20 => C_cw21
   modifier: CheYP_cw (raises the rate)
   rate = CheYP_cw * C_cw20 * (44 - 20) * kassC_cw
   with kassC_cw = 0.1177
308. C_ccw20ass: C_ccw20 => C_ccw21
   modifier: CheYP_ccw (raises the rate)
   rate = CheYP_ccw * C_ccw20 * (44 - 20) * kassC_cc
   with kassC_cc = 0.1177
309. C_cw21ass: C_cw21 => C_cw22
   modifier: CheYP_cw (raises the rate)
   rate = CheYP_cw * C_cw21 * (44 - 21) * kassC_cw
   with kassC_cw = 0.1177
310. C_ccw21ass: C_ccw21 => C_ccw22
   modifier: CheYP_ccw (raises the rate)
   rate = CheYP_ccw * C_ccw21 * (44 - 21) * kassC_cc
   with kassC_cc = 0.1177
311. C_cw22ass: C_cw22 => C_cw23
   modifier: CheYP_cw (raises the rate)
   rate = CheYP_cw * C_cw22 * (44 - 22) * kassC_cw
   with kassC_cw = 0.1177
312. C_ccw22ass: C_ccw22 => C_ccw23
   modifier: CheYP_ccw (raises the rate)
   rate = CheYP_ccw * C_ccw22 * (44 - 22) * kassC_cc
   with kassC_cc = 0.1177
313. C_cw23ass: C_cw23 => C_cw24
   modifier: CheYP_cw (raises the rate)
   rate = CheYP_cw * C_cw23 * (44 - 23) * kassC_cw
   with kassC_cw = 0.1177
314. C_ccw23ass: C_ccw23 => C_ccw24
   modifier: CheYP_ccw (raises the rate)
   rate = CheYP_ccw * C_ccw23 * (44 - 23) * kassC_cc
   with kassC_cc = 0.1177
315. C_cw24ass: C_cw24 => C_cw25
   modifier: CheYP_cw (raises the rate)
   rate = CheYP_cw * C_cw24 * (44 - 24) * kassC_cw
   with kassC_cw = 0.1177
316. C_ccw24ass: C_ccw24 => C_ccw25
   modifier: CheYP_ccw (raises the rate)
   rate = CheYP_ccw * C_ccw24 * (44 - 24) * kassC_cc
   with kassC_cc = 0.1177
317. C_cw25ass: C_cw25 => C_cw26
   modifier: CheYP_cw (raises the rate)
   rate = CheYP_cw * C_cw25 * (44 - 25) * kassC_cw
   with kassC_cw = 0.1177
318. C_ccw25ass: C_ccw25 => C_ccw26
   modifier: CheYP_ccw (raises the rate)
   rate = CheYP_ccw * C_ccw25 * (44 - 25) * kassC_cc
   with kassC_cc = 0.1177
319. C_cw26ass: C_cw26 => C_cw27
   modifier: CheYP_cw (raises the rate)
   rate = CheYP_cw * C_cw26 * (44 - 26) * kassC_cw
   with kassC_cw = 0.1177
320. C_ccw26ass: C_ccw26 => C_ccw27
   modifier: CheYP_ccw (raises the rate)
   rate = CheYP_ccw * C_ccw26 * (44 - 26) * kassC_cc
   with kassC_cc = 0.1177
321. C_cw27ass: C_cw27 => C_cw28
   modifier: CheYP_cw (raises the rate)
   rate = CheYP_cw * C_cw27 * (44 - 27) * kassC_cw
   with kassC_cw = 0.1177
322. C_ccw27ass: C_ccw27 => C_ccw28
   modifier: CheYP_ccw (raises the rate)
   rate = CheYP_ccw * C_ccw27 * (44 - 27) * kassC_cc
   with kassC_cc = 0.1177
323. C_cw28ass: C_cw28 => C_cw29
   modifier: CheYP_cw (raises the rate)
   rate = CheYP_cw * C_cw28 * (44 - 28) * kassC_cw
   with kassC_cw = 0.1177
324. C_ccw28ass: C_ccw28 => C_ccw29
   modifier: CheYP_ccw (raises the rate)
   rate = CheYP_ccw * C_ccw28 * (44 - 28) * kassC_cc
   with kassC_cc = 0.1177
325. C_cw29ass: C_cw29 => C_cw30
   modifier: CheYP_cw (raises the rate)
   rate = CheYP_cw * C_cw29 * (44 - 29) * kassC_cw
   with kassC_cw = 0.1177
326. C_ccw29ass: C_ccw29 => C_ccw30
   modifier: CheYP_ccw (raises the rate)
   rate = CheYP_ccw * C_ccw29 * (44 - 29) * kassC_cc
   with kassC_cc = 0.1177
327. C_cw30ass: C_cw30 => C_cw31
   modifier: CheYP_cw (raises the rate)
   rate = CheYP_cw * C_cw30 * (44 - 30) * kassC_cw
   with kassC_cw = 0.1177
328. C_ccw30ass: C_ccw30 => C_ccw31
   modifier: CheYP_ccw (raises the rate)
   rate = CheYP_ccw * C_ccw30 * (44 - 30) * kassC_cc
   with kassC_cc = 0.1177
329. C_cw31ass: C_cw31 => C_cw32
   modifier: CheYP_cw (raises the rate)
   rate = CheYP_cw * C_cw31 * (44 - 31) * kassC_cw
   with kassC_cw = 0.1177
330. C_ccw31ass: C_ccw31 => C_ccw32
   modifier: CheYP_ccw (raises the rate)
   rate = CheYP_ccw * C_ccw31 * (44 - 31) * kassC_cc
   with kassC_cc = 0.1177
331. C_cw32ass: C_cw32 => C_cw33
   modifier: CheYP_cw (raises the rate)
   rate = CheYP_cw * C_cw32 * (44 - 32) * kassC_cw
   with kassC_cw = 0.1177
332. C_ccw32ass: C_ccw32 => C_ccw33
   modifier: CheYP_ccw (raises the rate)
   rate = CheYP_ccw * C_ccw32 * (44 - 32) * kassC_cc
   with kassC_cc = 0.1177
333. C_cw33ass: C_cw33 => C_cw34
   modifier: CheYP_cw (raises the rate)
   rate = CheYP_cw * C_cw33 * (44 - 33) * kassC_cw
   with kassC_cw = 0.1177
334. C_ccw33ass: C_ccw33 => C_ccw34
   modifier: CheYP_ccw (raises the rate)
   rate = CheYP_ccw * C_ccw33 * (44 - 33) * kassC_cc
   with kassC_cc = 0.1177
335. C_cw34ass: C_cw34 => C_cw35
   modifier: CheYP_cw (raises the rate)
   rate = CheYP_cw * C_cw34 * (44 - 34) * kassC_cw
   with kassC_cw = 0.1177
336. C_ccw34ass: C_ccw34 => C_ccw35
   modifier: CheYP_ccw (raises the rate)
   rate = CheYP_ccw * C_ccw34 * (44 - 34) * kassC_cc
   with kassC_cc = 0.1177
337. C_cw35ass: C_cw35 => C_cw36
   modifier: CheYP_cw (raises the rate)
   rate = CheYP_cw * C_cw35 * (44 - 35) * kassC_cw
   with kassC_cw = 0.1177
338. C_ccw35ass: C_ccw35 => C_ccw36
   modifier: CheYP_ccw (raises the rate)
   rate = CheYP_ccw * C_ccw35 * (44 - 35) * kassC_cc
   with kassC_cc = 0.1177
339. C_cw36ass: C_cw36 => C_cw37
   modifier: CheYP_cw (raises the rate)
   rate = CheYP_cw * C_cw36 * (44 - 36) * kassC_cw
   with kassC_cw = 0.1177
340. C_ccw36ass: C_ccw36 => C_ccw37
   modifier: CheYP_ccw (raises the rate)
   rate = CheYP_ccw * C_ccw36 * (44 - 36) * kassC_cc
   with kassC_cc = 0.1177
341. C_cw37ass: C_cw37 => C_cw38
   modifier: CheYP_cw (raises the rate)
   rate = CheYP_cw * C_cw37 * (44 - 37) * kassC_cw
   with kassC_cw = 0.1177
342. C_ccw37ass: C_ccw37 => C_ccw38
   modifier: CheYP_ccw (raises the rate)
   rate = CheYP_ccw * C_ccw37 * (44 - 37) * kassC_cc
   with kassC_cc = 0.1177
343. C_cw38ass: C_cw38 => C_cw39
   modifier: CheYP_cw (raises the rate)
   rate = CheYP_cw * C_cw38 * (44 - 38) * kassC_cw
   with kassC_cw = 0.1177
344. C_ccw38ass: C_ccw38 => C_ccw39
   modifier: CheYP_ccw (raises the rate)
   rate = CheYP_ccw * C_ccw38 * (44 - 38) * kassC_cc
   with kassC_cc = 0.1177
345. C_cw39ass: C_cw39 => C_cw40
   modifier: CheYP_cw (raises the rate)
   rate = CheYP_cw * C_cw39 * (44 - 39) * kassC_cw
   with kassC_cw = 0.1177
346. C_ccw39ass: C_ccw39 => C_ccw40
   modifier: CheYP_ccw (raises the rate)
   rate = CheYP_ccw * C_ccw39 * (44 - 39) * kassC_cc
   with kassC_cc = 0.1177
347. C_cw40ass: C_cw40 => C_cw41
   modifier: CheYP_cw (raises the rate)
   rate = CheYP_cw * C_cw40 * (44 - 40) * kassC_cw
   with kassC_cw = 0.1177
348. C_ccw40ass: C_ccw40 => C_ccw41
   modifier: CheYP_ccw (raises the rate)
   rate = CheYP_ccw * C_ccw40 * (44 - 40) * kassC_cc
   with kassC_cc = 0.1177
349. C_cw41ass: C_cw41 => C_cw42
   modifier: CheYP_cw (raises the rate)
   rate = CheYP_cw * C_cw41 * (44 - 41) * kassC_cw
   with kassC_cw = 0.1177
350. C_ccw41ass: C_ccw41 => C_ccw42
   modifier: CheYP_ccw (raises the rate)
   rate = CheYP_ccw * C_ccw41 * (44 - 41) * kassC_cc
   with kassC_cc = 0.1177
351. C_cw42ass: C_cw42 => C_cw43
   modifier: CheYP_cw (raises the rate)
   rate = CheYP_cw * C_cw42 * (44 - 42) * kassC_cw
   with kassC_cw = 0.1177
352. C_ccw42ass: C_ccw42 => C_ccw43
   modifier: CheYP_ccw (raises the rate)
   rate = CheYP_ccw * C_ccw42 * (44 - 42) * kassC_cc
   with kassC_cc = 0.1177
353. C_cw43ass: C_cw43 => C_cw44
   modifier: CheYP_cw (raises the rate)
   rate = CheYP_cw * C_cw43 * (44 - 43) * kassC_cw
   with kassC_cw = 0.1177
354. C_ccw43ass: C_ccw43 => C_ccw44
   modifier: CheYP_ccw (raises the rate)
   rate = CheYP_ccw * C_ccw43 * (44 - 43) * kassC_cc
   with kassC_cc = 0.1177
355. C_cw1diss: C_cw1 => C_cw0
   rate = C_cw1 * 1 * kdissC_cw
   with kdissC_cw = 0.03338
356. C_ccw1diss: C_ccw1 => C_ccw0
   rate = C_ccw1 * 1 * kdissC_cc
   with kdissC_cc = 0.03338
357. C_cw2diss: C_cw2 => C_cw1
   rate = C_cw2 * 2 * kdissC_cw
   with kdissC_cw = 0.03338
358. C_ccw2diss: C_ccw2 => C_ccw1
   rate = C_ccw2 * 2 * kdissC_cc
   with kdissC_cc = 0.03338
359. C_cw3diss: C_cw3 => C_cw2
   rate = C_cw3 * 3 * kdissC_cw
   with kdissC_cw = 0.03338
360. C_ccw3diss: C_ccw3 => C_ccw2
   rate = C_ccw3 * 3 * kdissC_cc
   with kdissC_cc = 0.03338
361. C_cw4diss: C_cw4 => C_cw3
   rate = C_cw4 * 4 * kdissC_cw
   with kdissC_cw = 0.03338
362. C_ccw4diss: C_ccw4 => C_ccw3
   rate = C_ccw4 * 4 * kdissC_cc
   with kdissC_cc = 0.03338
363. C_cw5diss: C_cw5 => C_cw4
   rate = C_cw5 * 5 * kdissC_cw
   with kdissC_cw = 0.03338
364. C_ccw5diss: C_ccw5 => C_ccw4
   rate = C_ccw5 * 5 * kdissC_cc
   with kdissC_cc = 0.03338
365. C_cw6diss: C_cw6 => C_cw5
   rate = C_cw6 * 6 * kdissC_cw
   with kdissC_cw = 0.03338
366. C_ccw6diss: C_ccw6 => C_ccw5
   rate = C_ccw6 * 6 * kdissC_cc
   with kdissC_cc = 0.03338
367. C_cw7diss: C_cw7 => C_cw6
   rate = C_cw7 * 7 * kdissC_cw
   with kdissC_cw = 0.03338
368. C_ccw7diss: C_ccw7 => C_ccw6
   rate = C_ccw7 * 7 * kdissC_cc
   with kdissC_cc = 0.03338
369. C_cw8diss: C_cw8 => C_cw7
   rate = C_cw8 * 8 * kdissC_cw
   with kdissC_cw = 0.03338
370. C_ccw8diss: C_ccw8 => C_ccw7
   rate = C_ccw8 * 8 * kdissC_cc
   with kdissC_cc = 0.03338
371. C_cw9diss: C_cw9 => C_cw8
   rate = C_cw9 * 9 * kdissC_cw
   with kdissC_cw = 0.03338
372. C_ccw9diss: C_ccw9 => C_ccw8
   rate = C_ccw9 * 9 * kdissC_cc
   with kdissC_cc = 0.03338
373. C_cw10diss: C_cw10 => C_cw9
   rate = C_cw10 * 10 * kdissC_cw
   with kdissC_cw = 0.03338
374. C_ccw10diss: C_ccw10 => C_ccw9
   rate = C_ccw10 * 10 * kdissC_cc
   with kdissC_cc = 0.03338
375. C_cw11diss: C_cw11 => C_cw10
   rate = C_cw11 * 11 * kdissC_cw
   with kdissC_cw = 0.03338
376. C_ccw11diss: C_ccw11 => C_ccw10
   rate = C_ccw11 * 11 * kdissC_cc
   with kdissC_cc = 0.03338
377. C_cw12diss: C_cw12 => C_cw11
   rate = C_cw12 * 12 * kdissC_cw
   with kdissC_cw = 0.03338
378. C_ccw12diss: C_ccw12 => C_ccw11
   rate = C_ccw12 * 12 * kdissC_cc
   with kdissC_cc = 0.03338
379. C_cw13diss: C_cw13 => C_cw12
   rate = C_cw13 * 13 * kdissC_cw
   with kdissC_cw = 0.03338
380. C_ccw13diss: C_ccw13 => C_ccw12
   rate = C_ccw13 * 13 * kdissC_cc
   with kdissC_cc = 0.03338
381. C_cw14diss: C_cw14 => C_cw13
   rate = C_cw14 * 14 * kdissC_cw
   with kdissC_cw = 0.03338
382. C_ccw14diss: C_ccw14 => C_ccw13
   rate = C_ccw14 * 14 * kdissC_cc
   with kdissC_cc = 0.03338
383. C_cw15diss: C_cw15 => C_cw14
   rate = C_cw15 * 15 * kdissC_cw
   with kdissC_cw = 0.03338
384. C_ccw15diss: C_ccw15 => C_ccw14
   rate = C_ccw15 * 15 * kdissC_cc
   with kdissC_cc = 0.03338
385. C_cw16diss: C_cw16 => C_cw15
   rate = C_cw16 * 16 * kdissC_cw
   with kdissC_cw = 0.03338
386. C_ccw16diss: C_ccw16 => C_ccw15
   rate = C_ccw16 * 16 * kdissC_cc
   with kdissC_cc = 0.03338
387. C_cw17diss: C_cw17 => C_cw16
   rate = C_cw17 * 17 * kdissC_cw
   with kdissC_cw = 0.03338
388. C_ccw17diss: C_ccw17 => C_ccw16
   rate = C_ccw17 * 17 * kdissC_cc
   with kdissC_cc = 0.03338
389. C_cw18diss: C_cw18 => C_cw17
   rate = C_cw18 * 18 * kdissC_cw
   with kdissC_cw = 0.03338
390. C_ccw18diss: C_ccw18 => C_ccw17
   rate = C_ccw18 * 18 * kdissC_cc
   with kdissC_cc = 0.03338
391. C_cw19diss: C_cw19 => C_cw18
   rate = C_cw19 * 19 * kdissC_cw
   with kdissC_cw = 0.03338
392. C_ccw19diss: C_ccw19 => C_ccw18
   rate = C_ccw19 * 19 * kdissC_cc
   with kdissC_cc = 0.03338
393. C_cw20diss: C_cw20 => C_cw19
   rate = C_cw20 * 20 * kdissC_cw
   with kdissC_cw = 0.03338